L-arginine biosynthesis in Enterococcus faecalis (strain ATCC 700802 / V583)

Class: Amino-acid biosynthesis

Regulator: Arginine repressor, gene argR (EF_0676), UniProt Q837Z7
  Location: Cytoplasm
  Function: Regulates arginine biosynthesis genes.

Sub-pathway: carbamoyl phosphate from bicarbonate
Step 1 of 1: Carbamoyl phosphate synthase large chain, gene carB (EF_1716), UniProt Q834E2, EC 6.3.4.16, 6.3.5.5
  hydrogencarbonate + L-glutamine + 2 ATP + H2O = carbamoyl phosphate + L-glutamate + 2 ADP + phosphate + 2 H(+) [RHEA:18633]
  hydrogencarbonate + NH4(+) + 2 ATP = carbamoyl phosphate + 2 ADP + phosphate + 2 H(+) [RHEA:18029]
  Cofactors: Mg(2+), Mn(2+)
  Evidence for the pathway: by sequence model
